PPFIA1: pathway-derived functional interactions
Reactome functional interaction network. Organism: Homo sapiens.

- PPFIA1 is acted on by [activation, same complex, shared input] UNC13B.
- PPFIA1 is acted on by [activation] APBA1, CASK, LIN7A, LIN7B, LIN7C.
- PPFIA1 is acted on by [catalysis, same complex, shared input] RAB3A, SLC17A7, SLC18A2, SLC18A3, SYT1, VAMP2.
- PPFIA1 is functionally linked, without direction, to [same complex, shared input] CPLX1, PTPRD, PTPRF, PTPRS, SNAP25, STX1A, STXBP1.
- PPFIA1 is functionally linked, without direction, to [same complex] RIMS1, TSPOAP1.